# SO4326 regulon

Organism: Shewanella oneidensis MR-1
Source: RegPrecise 3
Regulator type: Transcription factor
Regulation mode: repressor
Size: 3 genes in 1 operons
Method: comparative genomics reconstruction; positions are relative to the first gene's start codon

Regulated operons:
- vexR-vexB-vexA. Site: ATGAATGAACGTTCATTCAT at 0 (score 7.6). Genes: vexR (SO_4326): putative bile resistance transcriptional regulator VexR, TetR family; vexB (SO_4327): Probable Co/Zn/Cd efflux system membrane fusion protein; vexA (SO_4327.1): Cation/multidrug efflux pump.

Biological process: Multidrug resistance
Regulator family: TetR
Regulator locus tag: SO_4326
Regulog: SO4326 - Shewanellaceae
